Relations of Homo sapiens GPX4 in HumanCyc, through Pathway Commons
Pathway Commons derived these pairs by rule from the database's reactions. Any PMIDs belong to those reactions, and may not test the pair.

GPX4 catalyses a step that follows the step catalysed by ESD [PMID 4436331, 7476373, 8460164, 15802613, 17015272, 17015273 and 1 more]; ETHE1 [PMID 7476373, 19136963, 23144459, 34029049]; GSS [PMID 2501828, 6816802, 7476373, 7646467, 8428933, 8605014 and 10 more]; HAGH [PMID 7476373, 8550579, 12427732, 15117945, 15802613, 17015272 and 2 more]; N6AMT1 [PMID 7476373, 21193388, 34029049]; TRMT112 [PMID 7476373, 21193388, 34029049]; TST [PMID 7476373, 25225291, 34029049].